FAD biosynthesis in Methanosarcina mazei (strain ATCC BAA-159 / DSM 3647 / Goe1 / Go1 / JCM 11833 / OCM 88) (Methanosarcina frisia)

Class: Cofactor biosynthesis

Sub-pathway: FAD from FMN
Step 1 of 1: FAD synthase, gene ribL (MM_0242), UniProt Q8Q095, EC 2.7.7.2
  FMN + ATP + H(+) = FAD + diphosphate [RHEA:17237]
  Cofactors: a divalent metal cation
  Evidence for the pathway: by sequence model
